5-phospho-alpha-D-ribose 1-diphosphate biosynthesis in Streptococcus pneumoniae serotype 4 (strain ATCC BAA-334 / TIGR4)

Class: Metabolic intermediate biosynthesis

Sub-pathway: 5-phospho-alpha-D-ribose 1-diphosphate from D-ribose 5-phosphate (route I)
Step 1 of 1: Ribose-phosphate pyrophosphokinase 1, gene prs1 (SP_0027), UniProt P65239, EC 2.7.6.1
  D-ribose 5-phosphate + ATP = 5-phospho-alpha-D-ribose 1-diphosphate + AMP + H(+) [RHEA:15609]
  Cofactors: Mg(2+)
  Location: Cytoplasm
  Evidence for the pathway: by sequence model
Step 1 of 1: Putative ribose-phosphate pyrophosphokinase 2, gene prs2 (SP_1095), UniProt P65241, EC 2.7.6.1
  D-ribose 5-phosphate + ATP = 5-phospho-alpha-D-ribose 1-diphosphate + AMP + H(+) [RHEA:15609]
  Cofactors: Mg(2+)
  Location: Cytoplasm
  Function: Involved in the biosynthesis of the central metabolite phospho-alpha-D-ribosyl-1-pyrophosphate (PRPP) via the transfer of pyrophosphoryl group from ATP to 1-hydroxyl of ribose-5-phosphate (Rib-5-P).
  Evidence for the pathway: by sequence model
